Pathway figure: Intracellular copper distribution pathways
Paper: Cuproptosis: unveiling a new frontier in cancer biology and therapeutics. Ying Feng, et al. Cell Commun Signal. 2024;22(NA). PMC11064406, F3
Candidate Homo sapiens genes, from OCR of the figure and alias matching: CCS, SOD1, ATOX1, ATP7B, ATP7A, COX17

Caption: Intracellular copper distribution pathways. The intracellular copper metabolism signaling pathway involves a sequence of events starting with the reduction of extracellular Cu(II) to Cu(I), which is then transported into the cell via the CTR1. Once inside, Cu(I) associates with the copper chaperone for CCS and SOD1, facilitating its distribution to various subcellular compartments. Additionally, Cu(I) interacts with ATOX1, predominantly directing it to ATP7A and ATP7B, for transport to the Golgi apparatus. A minor portion of Cu(I) binds to transcription factors in the nucleus, influencing gene expression. Cu(I) also binds to COX17 and is transported to CCO in mitochondria, contributing to the oxidative phosphorylation process. Surplus Cu(I) is expelled from the cell through ATP7A/B on the plasma membrane
